resorcinol,NADPH:oxogen oxidoreductase (2-hydroxylating)
KEGG reaction R05249

Equation
Resorcinol + Oxygen + NADPH + H+ <=> Benzene-1,2,4-triol + NADP+ + H2O

Compounds
  H2O (C00001, H2O)
  NADPH (C00005, C21H30N7O17P3)
  NADP+ (C00006, C21H29N7O17P3)
  Oxygen (C00007, O2)
  H+ (C00080, H)
  Resorcinol (C01751, C6H6O2)
  Benzene-1,2,4-triol (C02814, C6H6O3)

Substrate-product pairs
  NADPH / NADP+ (RC00001)
  Resorcinol / Benzene-1,2,4-triol (RC00046)

Pathways
  Benzoate degradation (map00362)
  Microbial metabolism in diverse environments (map01120)

Enzymes
  resorcinol 4-hydroxylase (NADPH) (EC 1.14.13.219)

Orthologs
  resorcinol 4-hydroxylase (NADPH) (K20943)

Cross-references
  RHEA: 48831
